MNXR186647: reaction in the MetaNetX namespace

Reaction: S-adenosyl-L-homocysteine + 1,5-dibromo-3-(2,4-dibromophenoxy)-2-methoxybenzene = S-adenosyl-L-methionine + 2,4-dibromo-6-(2,4-dibromophenoxy)phenol
Mass and charge balanced.
Compounds:
- S-adenosyl-L-homocysteine (MNXM1102167; chebi:57856), C14H20N6O5S, charge 0, SMILES NC1=NC=NC2=C1N=CN2[C@@H]1O[C@H](CSCC[C@H]([NH3+])C(=O)[O-])[C@@H](O)[C@H]1O
- 1,5-dibromo-3-(2,4-dibromophenoxy)-2-methoxybenzene (MNXM818683; metacycM:CPD-20561), C13H8Br4O2, charge 0, SMILES COC1=C(OC2=C(Br)C=C(Br)C=C2)C=C(Br)C=C1Br
- S-adenosyl-L-methionine (MNXM1363767; chebi:59789), C15H23N6O5S, charge 1, SMILES C[S+](CC[C@H]([NH3+])C(=O)[O-])C[C@H]1O[C@@H](N2C=NC3=C2N=CN=C3N)[C@H](O)[C@@H]1O
- 2,4-dibromo-6-(2,4-dibromophenoxy)phenol (MNXM818697; metacycM:CPD-20585), C12H5Br4O2, charge -1, SMILES [O-]C1=C(OC2=C(Br)C=C(Br)C=C2)C=C(Br)C=C1Br
EC numbers: 2.1.1

The same reaction in each source database:
- MetaCyc RXN-19107: S-adenosyl-L-methionine + 2,4-dibromo-6-(2,4-dibromophenoxy)phenol => S-adenosyl-L-homocysteine + 1,5-dibromo-3-(2,4-dibromophenoxy)-2-methoxybenzene
- ModelSEED rxn46030: S-Adenosyl-L-methionine + 2'-OH-BDE68 = S-Adenosyl-homocysteine + 1,5-dibromo-3-(2,4-dibromophenoxy)-2-methoxybenzene
